L-threonine biosynthesis in Pasteurella multocida (strain Pm70)

Class: Amino-acid biosynthesis

Sub-pathway: L-threonine from L-aspartate
Step 4 of 5: Homoserine kinase, gene thrB (PM0114), UniProt Q9CPD3, EC 2.7.1.39
  L-homoserine + ATP = O-phospho-L-homoserine + ADP + H(+) [RHEA:13985]
  Location: Cytoplasm
  Function: Catalyzes the ATP-dependent phosphorylation of L-homoserine to L-homoserine phosphate.
  Evidence for the pathway: by sequence model
